SmtB regulon
Microcystis aeruginosa NIES-843, RegPrecise 3

Biological process: Zinc resistance
Effector: Zinc ion, (Zn2+)
Regulator family: ArsR
Regulator locus tag: MAE_02380
Regulog: SmtB - Cyanobacteria
Regulator type: Transcription factor
Regulation mode: repressor
Size: 1 genes in 1 operons
Method: comparative genomics reconstruction; positions are relative to the first gene's start codon

Regulated operons:
Operon smtB
  Site: AATCCATGAACATCTGTTCAGATGTT at -269 (score 6.7)
  smtB (MAE_02380): Zinc stress transcriptional regulator, ArsR family
